MNXR168885: reaction in the MetaNetX namespace

Reaction: 2 Fe(II)-[cytochrome b5] + O2 + 4alpha-hydroxymethylzymosterol = 2 Fe(III)-[cytochrome b5] + 4alpha-formylzymosterol + 2 H2O
Not balanced or not checked.

The same reaction in each source database:
- Rhea 46476: 4alpha-hydroxymethylzymosterol + 2 Fe(II)-[cytochrome b5] + O2 + 2 H(+) = 4alpha-formylzymosterol + 2 Fe(III)-[cytochrome b5] + 2 H2O
